A human signalling or metabolic network element (an asterisk marks a variant)

## Definition
AGE -> AGER -> RAS -> RAF -> MEK -> ERK -> NFKB => (TNF,IL6,NOS2)

## Steps
Step 1: AGE (([Protein]-N(epsilon)-(carboxymethyl)lysine, [Protein]-N(epsilon)-(carboxyethyl)lysine, [Protein]-pyrraline, [Protein]-pentosidine)) activates AGER.
Step 2: AGER activates RAS (HRAS, KRAS, NRAS).
Step 3: RAS activates RAF (ARAF, BRAF, RAF1).
Step 4: RAF activates MEK (MAP2K1, MAP2K2).
Step 5: MEK activates ERK (MAPK1, MAPK3).
Step 6: ERK activates NFKB (NFKB1+RELA).
Step 7: NFKB induces expression of (TNF,IL6,NOS2).

## Metabolites
  [Protein]-N(epsilon)-(carboxymethyl)lysine (C21011)
  [Protein]-N(epsilon)-(carboxyethyl)lysine (C21012)
  [Protein]-pyrraline (C21013)
  [Protein]-pentosidine (C21014)

## Genes
  AGER; advanced glycosylation end-product specific receptor (GeneID 177)
  HRAS; HRas proto-oncogene, GTPase (GeneID 3265)
  KRAS; KRAS proto-oncogene, GTPase (GeneID 3845)
  NRAS; NRAS proto-oncogene, GTPase (GeneID 4893)
  ARAF; A-Raf proto-oncogene, serine/threonine kinase (GeneID 369)
  BRAF; B-Raf proto-oncogene, serine/threonine kinase (GeneID 673)
  RAF1; Raf-1 proto-oncogene, serine/threonine kinase (GeneID 5894)
  MAP2K1; mitogen-activated protein kinase kinase 1 (GeneID 5604)
  MAP2K2; mitogen-activated protein kinase kinase 2 (GeneID 5605)
  MAPK1; mitogen-activated protein kinase 1 (GeneID 5594)
  MAPK3; mitogen-activated protein kinase 3 (GeneID 5595)
  NFKB1; nuclear factor kappa B subunit 1 (GeneID 4790)
  RELA; RELA proto-oncogene, NF-kB subunit (GeneID 5970)
  TNF; tumor necrosis factor (GeneID 7124)
  IL6; interleukin 6 (GeneID 3569)
  NOS2; nitric oxide synthase 2 (GeneID 4843)

The network described above: AGE-RAGE signaling pathway
KEGG network element N00994, Homo sapiens
Type: Reference

## Network maps
  Alzheimer disease (nt06460)
  Pathways of neurodegeneration (nt06466)

## References
  Rouhiainen A et al. RAGE-mediated cell signaling. Methods Mol Biol 963:239-63 (2013) doi:10.1007/978-1-62703-230-8_15
  Zong H et al. AGEs, RAGE, and diabetic retinopathy. Curr Diab Rep 11:244-52 (2011) doi:10.1007/s11892-011-0198-7
  Ott C et al. Role of advanced glycation end products in cellular signaling. Redox Biol 2:411-29 (2014) doi:10.1016/j.redox.2013.12.016
  Xie J et al. Cellular signalling of the receptor for advanced glycation end products (RAGE). Cell Signal 25:2185-97 (2013) doi:10.1016/j.cellsig.2013.06.013
  Goldin A et al. Advanced glycation end products: sparking the development of diabetic vascular injury. Circulation 114:597-605 (2006) doi:10.1161/CIRCULATIONAHA.106.621854
